Decreased, Testosterone binding to androgen receptor (hypothalamus) leads to Increased, Luteinizing hormone (LH)
Key event relationship 744, AOP-Wiki
Upstream event: Decreased, Testosterone binding to androgen receptor (hypothalamus)
Downstream event: Increased, Luteinizing hormone (LH)

Part of:
- Decrease in androgen receptor activity leading to Leydig cell tumors (in rat) (AOP 111)